Caption: Central metabolism of Roseburia species, including the dominant fermentation pathways and electron transferring complexes. Although Roseburia can generate ATP via substrate-level phosphorylation of acetyl-phosphate to acetate, they are net consumers of acetate and thus flux through this pathway is low (indicated by the grey reaction arrows). Instead, Roseburia spp. appear to derive their ATP almost exclusively through ‘oxidative phosphorylation’ via an F-type ATPase via the proton gradient generated by an H+-translocating rnf complex that also recycles ferredoxins/flavodoxins. The FeFe group B hydrogenase also regenerates oxidized ferredoxin/flavodoxin while generating H2 (shown as H2 formation). Gene symbols: ldhL/ldhD, L-/D-lactate dehydrogenase; porAB, pyruvate ferredoxin oxidoreductase alpha/beta subunit; pflD, formate C-acetyltransferase; pta, phosphate acetyltransferase; ackA, acetate kinase; thl, atoB-like thiolase (acetyl-CoA acetyltransferase); bhbD, β-hydroxyacyl-CoA dehydrogenase; cro, crotonyl-CoA hydratase; bcd, butyryl-CoA dehydrogenase; EtfAB, electron transfer flavoprotein alpha and beta-subunit; butCoAT, butyryl-CoA : acetate-CoA transferase; rnfABCDEG, Na+/H+-translocating ferredoxin : NAD+ oxidoreductase subunits A–G; hyd, FeFe hydrogenase.
Paper: Comparative genomics of the genus Roseburia reveals divergent biosynthetic pathways that may influence colonic competition among species. Ethan T. Hillman, et al. Microb Genom. 2020 Jul;6(7):mgen000399. PMC7478625, F3
Pathway figure: Central metabolism of  Roseburia  species, including the dominant fermentation pathways and electron transferring complexes
